Caption: Top: Within the ‘bow-tie’ microarchitecture of layered signal flow in any circuit, incoming signals from RTKs like EGFR [signal input; left] are integrated by core proteins like GIV [center] that activate second messengers like cAMP, which subsequently impacts multiple target proteins such as kinases, phosphatases, and transcription factors [output signals; right]. Prior systems biology work had concluded that cellular concentrations of cAMP is a key determinant of robustness at the core of information (signal) flow (; ; ). While cAMP production is tuned up or down by variable levels of GIV and its compartmentalized action on Gai/Gas and ACs within the RTK-cAMP pathway, cAMP degradation by PDEs serves as a dominant sink [drainpipe]. Bottom: Within the hourglass microarchitecture for vertical flow of ‘control’, up/down-regulation of GIV-GEM in cells serves as a tunable control valve, allowing cells to control cAMP production in cells responding to growth factors. When GIV-GEM expression is low [as seen in the normal epithelium], increasing input signals can trigger some of the highest levels of cellular cAMP, thereby conferring sensitivity (left). Increasing GIV-GEM expression throttles the cAMP response [middle], such that, when GIV-GEM is expressed highly [as seen across all cancers, cAMP levels remain low, regardless of the amount of input signals, thereby conferring robustness [right].
Paper: Regulating cellular cyclic AMP: “Sources”, “Sinks”, and now, “Tunable Valves”. Michael Getz, et al. Wiley Interdiscip Rev Syst Biol Med. ;12(5):e1490-e1490. PMC7581534, F2
Pathway figure: Regulating cellular cyclic AMP: “Sources”, “Sinks”, and now, “Tunable Valves”
